Taxiphyllin
KEGG compound C01855
Also called: (R)-4-Hydroxymandelonitrile beta-D-glucoside

## Properties
Formula: C14H17NO7
Exact mass: 311.1005
Mol weight: 311.29

## Reactions
UDP-glucose + 4-Hydroxymandelonitrile <=> UDP + Taxiphyllin (R02709, EC 2.4.1.178)

## Classification
Phytochemical compounds > Amino acid related compounds > Cyanogenic glucosides > Cyanogenic glucosides derived from thyrosine
Glycosides > O-glycosides > Cyanogenic glycosides

## Cross-references
CAS: 21401-21-8
PubChem: 4972
KNApSAcK: C00041914
NIKKAJI: J480.352C
